Translation factors
Organism: Bos taurus. WikiPathways WP965.
This pathway was inferred from Homo sapiens pathway WP107 with a 94.0% conversion rate.
Classified as: translation pathway

Protein synthesis is the ultimate step of gene expression and a key control point for regulation. In particular, it enables cells to rapidly manipulate protein production without new mRNA synthesis, processing, or export. This pathway gives an overview of the translation factors involved in this process.

Steps of the pathway (the order is not curated; it follows the arrows of the diagram):
1. (EIF2B1, EIF2B2, EIF2B3, EIF2B4, EIF2B5) leads to (EIF2S1, EIF2S2, EIF2S3)
2. EEF2K leads to EEF2
3. (EIF2AK3, EIF2AK2, EIF2AK1) inhibits (EIF2S1, EIF2S2, EIF2S3)
4. EIF6 inhibits Recruitment of 60S subunit and first peptide bond
5. EIF5A leads to AUG
6. (EIF4EBP1, EIF4EBP2, EIF4EBP3) inhibits EIF4E
7. mRNA -- AAAAAAAAAAAAAAA

Also drawn, without a connecting line: Termination (ETF1, GSPT2); Elongation (EEF1A2, EEF1B (EEF1B2), EEF1D, EEF1G, EEF1A1); (EIF5B, EIF1AY, EIF1AX); (EIF3J, EIF3I, EIF3H, EIF3G, EIF3F, EIF3E, EIF3D, EIF3C (EIF3CL), CLUH, EIF3A, EIF3B); (EIF4G1, EIF4G3); (PAIP1, PABPC1); EIF1; (EIF4A1, EIF4A2, EIF4B, WBSCR1 (EIF4H))

Gene products (50): EIF2B1, EIF2B2, EIF2B3, EIF2B4, EIF2B5, EIF2AK3, EIF2AK2, EIF3J, EIF3I, EIF3H, EIF3G, EIF3F, EIF3E, EIF3D, EIF3CL, EIF4A1, EIF4A2, EIF4B, EIF4H, EIF4E, EIF1, PAIP1, EIF4EBP1, EIF4EBP2, EIF4EBP3, EEF1A2, EEF1B2, EEF1D, EEF1G, EEF2, ETF1, GSPT2, PABPC1, EIF4G1, EIF4G3, EIF2S1, EIF2S2, EIF2S3, EIF5B, EIF1AY, EIF1AX, CLUH, EIF3A, EIF3B, EIF2AK1, EIF5, EIF5A, EEF2K, EIF6, EEF1A1

Diagram labels: Initiation; Binds aminoacyl-tRNA; Translocation; 60S Subunit; Guanine Nucleotide Exchange; 40S Subunit; Recruitment of 43S Pre-initiation Complex; scanning; Cap Binding Complex
Notes on components:
- EIF2AK2: now E2K2 HUMAN
- EIF4G1: TrEMBL accession number O43177 refers to same protein.
References:
- Dever TE (2002) Gene-specific regulation by general translation factors. Cell. PMID 11909525